# 8,12-Diethyl-3-vinylbacteriochlorophyllide d + H2O <=> 8,12-Diethylbacteriochlorophyllide d
KEGG reaction R11511

Equation
8,12-Diethyl-3-vinylbacteriochlorophyllide d + H2O <=> 8,12-Diethylbacteriochlorophyllide d

Compounds
- H2O (C00001, H2O)
- 8,12-Diethyl-3-vinylbacteriochlorophyllide d (C21427, C34H34MgN4O3)
- 8,12-Diethylbacteriochlorophyllide d (C21432, C34H36MgN4O4)

Substrate-product pairs
- 8,12-Diethyl-3-vinylbacteriochlorophyllide d / 8,12-Diethylbacteriochlorophyllide d (RC02412)

Pathways
- Porphyrin metabolism (map00860)
- Biosynthesis of secondary metabolites (map01110)

Enzymes
- 3-vinyl bacteriochlorophyllide d 31-hydratase (EC 4.2.1.169)

Orthologs
- 3-vinyl bacteriochlorophyllide hydratase (bchV, K13603)
